Pathway: AMP biosynthesis via de novo pathway
Organism: Sulfurovum sp. (strain NBC37-1)

Class: Purine metabolism

Sub-pathway: AMP from IMP
Step 1 of 2: Adenylosuccinate synthetase, gene purA (SUN_0174), UniProt A6Q6M5, EC 6.3.4.4
  IMP + L-aspartate + GTP = N(6)-(1,2-dicarboxyethyl)-AMP + GDP + phosphate + 2 H(+) [RHEA:15753]
  Cofactors: Mg(2+)
  Location: Cytoplasm
  Evidence for the pathway: by sequence model
